Membrane Metabolism in Mycobacterium tuberculosis H37Rv
Subsystem of iEK1008, a genome-scale metabolic model of Mycobacterium tuberculosis H37Rv. It holds 54 reactions and 67 genes.

1. Chorismate pyruvate lyase, EC 4.1.3.40
   Chorismate → 4-Hydroxybenzoate + Pyruvate  (cytosol)
   Genes: Rv2949c
   Rhea 16508, 16505; KEGG R01302; MetaNetX MNXR96711

2. AACPS11
   4-Hydroxybenzoate + Acyl carrier protein + ATP → 4-hydroxybenzoyl ACP + AMP + Diphosphate  (cytosol)
   MetaNetX MNXR95140

3. FASPHDCA
   4-hydroxybenzoyl ACP + 24 H+ + 8 Malonyl-[acyl-carrier protein] + 16 NADPH → 8 Acyl carrier protein + 8 CO2 + 8 H2O + 16 NADP+ + Phenol palmitic acid ACP  (cytosol)
   MetaNetX MNXR99428

4. ARACHTA
   Acyl carrier protein + Arachidyl coenzyme A ⇌ Eicosanoyl-ACP (n-C20:0) + CoA  (cytosol)
   MetaNetX MNXR95920

5. PREPTHS
   Eicosanoyl-ACP (n-C20:0) + 14 H+ + 2 Malonyl CoA + 2 (S)-Methylmalonyl-CoA + 10 NADPH → 2 CO2 + 4 CoA + 5 H2O + 10 NADP+ + Phthiocerol precursor bound ACP  (cytosol)
   Genes: ppsA or ppsB or ppsC or ppsD or ppsE
   MetaNetX MNXR103162

6. PREPHACPH
   H2O + Phthiocerol precursor bound ACP → Acyl carrier protein + H+ + Phthiocerol precursor  (cytosol)
   Genes: tesA
   MetaNetX MNXR103160

7. PREPTTA
   Acyl carrier protein + Phthiocerol precursor bound coenzyme A ⇌ CoA + Phthiocerol precursor bound ACP  (cytosol)
   MetaNetX MNXR103164

8. FACOALPREPH
   ATP + CoA + Phthiocerol precursor ⇌ AMP + Diphosphate + Phthiocerol precursor bound coenzyme A  (cytosol)
   Genes: fadD26
   MetaNetX MNXR99208

9. PHTHDLS
   H+ + Phthiocerol precursor → CO2 + Phthiodolone  (cytosol)
   MetaNetX MNXR102645

10. PHTHS
   S-Adenosyl-L-methionine + NADPH + Phthiodolone → S-Adenosyl-L-homocysteine + NADP+ + Phthiocerol A  (cytosol)
   Genes: Rv2951c and Rv2952
   MetaNetX MNXR102647

11. PDIMAS
   2 H+ + Phthiocerol A + 2 Tetra-methyl octacosanoate → 2 H2O + Phthiocerol dimycocerosate A (Mtb)  (cytosol)
   Genes: fadD28 and papA5
   MetaNetX MNXR102431

12. PREPTHS2
   14 H+ + 2 Malonyl CoA + 2 (S)-Methylmalonyl-CoA + 10 NADPH + Phenol palmitic acid ACP → 2 CO2 + 4 CoA + 5 H2O + 10 NADP+ + Phenolic phthiocerol precursor bound ACP  (cytosol)
   Genes: ppsA or ppsB or ppsC or ppsD or ppsE
   MetaNetX MNXR103163

13. PREPPACPH
   H2O + Phenolic phthiocerol precursor bound ACP → Acyl carrier protein + H+ + Phenolic phthiocerol precursor  (cytosol)
   Genes: tesA
   MetaNetX MNXR103161

14. PHTHDLS2
   H+ + Phenolic phthiocerol precursor → CO2 + Phenolic phthiodiolone  (cytosol)
   MetaNetX MNXR102646

15. PHTHS2
   S-Adenosyl-L-methionine + NADPH + Phenolic phthiodiolone → S-Adenosyl-L-homocysteine + NADP+ + Phenolphtiocerol  (cytosol)
   Genes: Rv2951c and Rv2952
   MetaNetX MNXR102648

16. PPDIMAS
   2 H+ + Phenolphtiocerol + 2 Tetra-methyl octacosanoate → 2 H2O + Phenol phthiocerol dimycocerosate (Mtb)  (cytosol)
   Genes: fadD28 and papA5
   MetaNetX MNXR103105

17. D-alanine-D-alanine dipeptidase, EC 3.4.13.22
   D-Alanyl-D-alanine + H2O → 2 D-Alanine  (cytosol)
   Genes: dacB1 or dacB2
   Rhea 20662, 20664; KEGG R07651; MetaNetX MNXR95675

18. Fatty-acid--CoA ligase
   Arachidic acid + ATP + CoA ⇌ AMP + Arachidyl coenzyme A + Diphosphate  (cytosol)
   Genes: fadD34 or fadD10 or fadD7 or fadD5 or fadD4 or fadD2 or fadD30 or fadD8 or Rv0852 or fadD14 or fadD21 or fadD36 or fadD6 or fadD12 or fadD25 or fadD24 or Rv1549 or fadD11 or fadD1 or fadD31 or fadD15 or fadD35 or fadD9 or fadD26 or fadD28 or fadD22 or fadD29 or fadD13 or fadD17 or fadD18 or fadD19 or fadD3 or fadD32 or fadD23
   MetaNetX MNXR99181

19. FACOALPHDCA
   ATP + CoA + Phenol palmitic acid ⇌ AMP + Phenol palmitic coenzyme A + Diphosphate  (cytosol)
   MetaNetX MNXR99207

20. GMT1
   (E,E,E,E,E,E,E,Z,Z) decaprenyl phosphate + GDP-D-mannose → (E,E,E,E,E,E,E,Z,Z) decaprenyl mannose phosphate + GDP  (cytosol)
   Genes: ppm1
   MetaNetX MNXR100387

21. FASm1601
   3 H+ + Hexadecanoate (n-C16:0) + (S)-Methylmalonyl-CoA + 2 NADPH → CO2 + CoA + H2O + Methyl octadecanoate + 2 NADP+  (cytosol)
   Genes: pks17 or pks8
   MetaNetX MNXR99429

22. FASm1801
   3 H+ + Methyl octadecanoate + (S)-Methylmalonyl-CoA + 2 NADPH → CO2 + CoA + Di-methyl arachic acid + H2O + 2 NADP+  (cytosol)
   Genes: pks17 or pks8
   MetaNetX MNXR99431

23. FASm2001
   Di-methyl arachic acid + 3 H+ + (S)-Methylmalonyl-CoA + 2 NADPH → CO2 + CoA + H2O + 2 NADP+ + Tri-methyl behenic acid  (cytosol)
   Genes: pks17 or pks8
   MetaNetX MNXR99432

24. FASm2201
   3 H+ + (S)-Methylmalonyl-CoA + 2 NADPH + Tri-methyl behenic acid → CO2 + CoA + H2O + 2 NADP+ + Tri-methyl lignoceric acid  (cytosol)
   Genes: mas
   MetaNetX MNXR99435

25. FASm2401
   3 H+ + (S)-Methylmalonyl-CoA + 2 NADPH + Tri-methyl lignoceric acid → CO2 + CoA + H2O + 2 NADP+ + Penta-methyl hexacosanoate  (cytosol)
   Genes: mas
   MetaNetX MNXR99438

26. FASm2601
   3 H+ + (S)-Methylmalonyl-CoA + 2 NADPH + Penta-methyl hexacosanoate → CO2 + CoA + H2O + Hexa-methyl octacosanoate + 2 NADP+  (cytosol)
   Genes: mas
   MetaNetX MNXR99441

27. FASm2801
   3 H+ + Hexa-methyl octacosanoate + (S)-Methylmalonyl-CoA + 2 NADPH → CO2 + CoA + H2O + Hepta-methyl triacontanoic acid (C30:0, plus 7 methyl branches) + 2 NADP+  (cytosol)
   Genes: mas
   MetaNetX MNXR99444

28. FASm3001
   3 H+ + Hepta-methyl triacontanoic acid (C30:0, plus 7 methyl branches) + (S)-Methylmalonyl-CoA + 2 NADPH → CO2 + CoA + H2O + 2 NADP+ + Octa-methyl dotriacontanoic acid (C32:0 with 7 methyl branches)  (cytosol)
   Genes: mas
   MetaNetX MNXR99447

29. TATS
   4 H+ + Hexadecanoate (n-C16:0) + Hepta-methyl triacontanoic acid (C30:0, plus 7 methyl branches) + 2 Octa-methyl tetracontatricosanoic acid (C34:0, 8 methyl-branched carbons) + Trehalose → 4 H2O + Tetra-acyl trehalose  (cytosol)
   MetaNetX MNXR104727

30. FASm220
   Arachidic acid + 3 H+ + (S)-Methylmalonyl-CoA + 2 NADPH → CO2 + CoA + H2O + Methyl behenic acid + 2 NADP+  (cytosol)
   Genes: mas
   MetaNetX MNXR99434

31. FASm240
   3 H+ + Methyl behenic acid + (S)-Methylmalonyl-CoA + 2 NADPH → CO2 + CoA + Dimethyl lignoceric acid + H2O + 2 NADP+  (cytosol)
   Genes: mas
   MetaNetX MNXR99437

32. FASm260
   Dimethyl lignoceric acid + 3 H+ + (S)-Methylmalonyl-CoA + 2 NADPH → CO2 + CoA + H2O + 2 NADP+ + Tri-methyl hexacosanoate  (cytosol)
   Genes: mas
   MetaNetX MNXR99440

33. FASm280
   3 H+ + (S)-Methylmalonyl-CoA + 2 NADPH + Tri-methyl hexacosanoate → CO2 + CoA + H2O + 2 NADP+ + Tetra-methyl octacosanoate  (cytosol)
   Genes: mas
   MetaNetX MNXR99443

34. GGLUCT2
   5 L Glutamyl L alanine → 5-Oxoproline + L-Alanine  (cytosol)
   MetaNetX MNXR143125

35. FASm2602
   3 H+ + (S)-Methylmalonyl-CoA + 2 NADPH + Tri-methyl lignoceric acid → CO2 + CoA + H2O + 2 NADP+ + Tetra-methyl hexacosanoate  (cytosol)
   Genes: mas
   MetaNetX MNXR138344

36. FASm2802
   3 H+ + (S)-Methylmalonyl-CoA + 2 NADPH + Tetra-methyl hexacosanoate → CO2 + CoA + H2O + 2 NADP+ + Penta-methyl octacosanoate  (cytosol)
   Genes: mas
   MetaNetX MNXR99445

37. FASm300
   3 H+ + (S)-Methylmalonyl-CoA + 2 NADPH + Penta-methyl octacosanoate → CO2 + CoA + H2O + Hexa-methyl triacontanoic acid (C30:0, plus 6 methyl branches) + 2 NADP+  (cytosol)
   Genes: mas
   MetaNetX MNXR99446

38. FASm320
   3 H+ + Hexa-methyl triacontanoic acid (C30:0, plus 6 methyl branches) + (S)-Methylmalonyl-CoA + 2 NADPH → CO2 + CoA + H2O + Hepta-methyl dotriacontanoic acid (7 methyl branches) + 2 NADP+  (cytosol)
   Genes: mas
   MetaNetX MNXR99448

39. FASm340
   3 H+ + Hepta-methyl dotriacontanoic acid (7 methyl branches) + (S)-Methylmalonyl-CoA + 2 NADPH → CO2 + CoA + H2O + 2 NADP+ + Octa-methyl tetracontatricosanoic acid (C34:0, 8 methyl-branched carbons)  (cytosol)
   Genes: mas
   MetaNetX MNXR99449

40. FAH4
   H+ + NADPH + O2 + Octa-methyl tetracontatricosanoic acid (C34:0, 8 methyl-branched carbons) → H2O + 10 hydroxy octa-methyl tetracontatricosanoic acid (C34:0, 8 methyl-branched carbons, 1 hydroxylated carbon) + NADP+  (cytosol)
   MetaNetX MNXR99234

41. MCBTS
   ATP + (R)-3-Hydroxybutanoate + H+ + 2 L-Lysine + 2 O2 + Octadecenoyl-CoA (n-C18:1CoA) + Salicylate + L-Threonine → ADP + CO2 + CoA + 5 H2O + Mycobactin S + Phosphate  (cytosol)
   Genes: mbtG and mbtF and mbtE and mbtD and mbtC and mbtB and mbtA
   MetaNetX MNXR101408

42. MCBTS2
   ATP + (R)-3-Hydroxybutanoate + H+ + 2 L-Lysine + 2 O2 + Octadecenoyl-CoA (n-C18:1CoA) + Salicylate + L-Serine → ADP + CO2 + CoA + 5 H2O + Mycobactin T + Phosphate  (cytosol)
   Genes: mbtG and mbtF and mbtE and mbtD and mbtC and mbtB and mbtA
   MetaNetX MNXR101409

43. MCBTS3
   ATP + (R)-3-Hydroxybutanoate + 2 L-Lysine + 2 NADP+ + 3.5 O2 + Octanoyl-CoA (n-C8:0CoA) + Salicylate + L-Serine → ADP + Carboxymycobactin T (R=8 carbon, final carbon is carboxyl group) + CO2 + CoA + 5 H2O + 2 H+ + 2 NADPH + Phosphate  (cytosol)
   Genes: mbtG and mbtF and mbtE and mbtD and mbtC and mbtB and mbtA
   MetaNetX MNXR101410

44. PGLS
   4 S-Adenosyl-L-methionine + Fucose rhamnose rhamnose phenol phthiocerol dimycocerosate (Mtb) → 4 S-Adenosyl-L-homocysteine + 4 H+ + Phenolic glycolipid (Mtb)  (cytosol)
   MetaNetX MNXR102541

45. Phosphatidylglycerol phosphate phosphatase (n-C16:0), EC 3.1.3.27
   H2O + Phosphatidylglycerophosphate (dihexadecanoyl, n-C16:0) → Phosphatidylglycerol (dihexadecanoyl, n-C16:0) + Phosphate  (cytosol)
   MetaNetX MNXR102563

46. Phosphatidylglycerol phosphate phosphatase (C16:0, C19:0)
   H2O + Phosphatidylglycerophosphate (hexadecanoyl, tuberculostearoyl, C16:0, C19:0) → Phosphatidylglycerol (hexadecanoyl, methylstearoyl) + Phosphate  (cytosol)
   MetaNetX MNXR102564

47. PGPP190
   H2O + Phosphatidylglycerophosphate (dituberculostearoyl, C19:0) → Phosphatidylglycerol (dimethylstearoyl, C19:0) + Phosphate  (cytosol)
   MetaNetX MNXR102575

48. UDP-MurNAc Hydroxylase
   H+ + NADPH + O2 + UDP-N-acetylmuramate → H2O + NADP+ + UDP-N-glycolylmuramate  (cytosol)
   Genes: Rv3818
   MetaNetX MNXR143419

49. Sedoheptulose 7-phosphate isomerase, EC 5.3.1.28
   Sedoheptulose 7-phosphate → D-Glycero-D-manno-heptose 7-phosphate  (cytosol)
   Genes: gmhA
   KEGG R05645, R09768; MetaNetX MNXR139387

50. D-glycero-D-manno-heptose 7-phosphate kinase
   ATP + D-Glycero-D-manno-heptose 7-phosphate → ADP + D-Glycero-D-manno-heptose 1,7-bisphosphate + H+  (cytosol)
   Genes: hddA
   MetaNetX MNXR143147

51. Alpha,alpha-trehalose-phosphate synthase (UDP-forming), EC 2.4.1.15
   D-Glucose 6-phosphate + UDPglucose → H+ + Alpha,alpha'-Trehalose 6-phosphate + UDP  (cytosol)
   Genes: otsA
   Rhea 18890, 18891; KEGG R00836, R06043; MetaNetX MNXR143415

52. Trehalose-phosphatase, EC 3.1.3.12
   H2O + Alpha,alpha'-Trehalose 6-phosphate → Phosphate + Trehalose  (cytosol)
   Genes: otsB1 or otsB2
   Rhea 23420, 23423; KEGG R02778, R06228; MetaNetX MNXR104926

53. Trehalose sulfotransferase, EC 2.8.2.37
   3'-Phosphoadenylyl sulfate + Trehalose → H+ + Adenosine 3',5'-bisphosphate + Trehalose 2 sulfate  (cytosol)
   Genes: Rv1373 or Rv0295c or Rv3529c or Rv2267c
   Rhea 41610, 41609; KEGG R10971; MetaNetX MNXR104928

54. TRIATS
   3 H+ + 2 Octadecanoate (n-C18:0) + Tri-methyl lignoceric acid + Trehalose → 3 H2O + Tri-acyl trehalose  (cytosol)
   MetaNetX MNXR143416

Genes: Rv2949c, dacB1, dacB2, fadD34, fadD10, fadD7, fadD5, fadD4, fadD2, fadD30, fadD8, Rv0852, fadD14, fadD21, fadD36, fadD6, fadD12, fadD25, fadD24, Rv1549, fadD11, fadD1, fadD31, fadD15, fadD35, fadD9, fadD26, fadD28, fadD22, fadD29, fadD13, fadD17, fadD18, fadD19, fadD3, fadD32, fadD23, ppm1, pks17, pks8, mas, mbtG, mbtF, mbtE, mbtD, mbtC, mbtB, mbtA, papA5, tesA, ppsA, ppsB, ppsC, ppsD, ppsE, Rv2951c, Rv2952, Rv3818, gmhA, hddA, otsB1, otsB2, otsA, Rv1373, Rv0295c, Rv3529c, Rv2267c